Aminophylline
Mus musculus, Comparative Toxicogenomics Database, MeSH D000628

Aminophylline results in increased expression of mRNA:
- Aldh18a1 (PMID 29901742)

Interactions in context:
- [Aminophylline co-treated with Photosensitizing Agents] promotes the reaction [Benzo(a)pyrene results in increased expression of CAT protein] (PMID 30776357)
- [Astemizole binds to and results in decreased activity of HRH1 protein] which affects the susceptibility to Aminophylline (PMID 16129921)

Effects on cell and tissue processes:
- [Aminophylline co-treated with Photosensitizing Agents co-treated with Benzo(a)pyrene] results in increased apoptotic process, in Lung (PMID 30776357)
- [Aminophylline co-treated with Photosensitizing Agents] promotes the reaction [Benzo(a)pyrene results in increased cellular response to DNA damage stimulus], in Lung (PMID 30776357)
- [Aminophylline co-treated with Photosensitizing Agents] promotes the reaction [Benzo(a)pyrene results in increased lipid catabolic process], in Lung (PMID 30776357)
- [Aminophylline co-treated with Photosensitizing Agents] promotes the reaction [Benzo(a)pyrene results in increased protein oxidation], in Lung (PMID 30776357)
